Biosynthesis of glycerophospholipids
Nonvesicular Lipid Transfer from the Endoplasmic Reticulum. Sima Lev. Cold Spring Harb Perspect Biol. 2012 Oct;4(10):a013300. PMC3475164, Figure 1

Biosynthesis of glycerophospholipids. All GPLs consist of a glycerol backbone, which is esterified to two fatty acids in its first and second carbons and to phosphoric acid in its third carbon. Different head groups (X) are attached to the phosphate group to yield PA, PC, PE, PS, and PI. The most common GPLs: PC, PE, PS, and PI are derived from PA, which is synthesized in the ER. De novo biosynthesis of PC and PE via the Kennedy pathway occurs at the ER and requires DAG, which is derived from PA by PA phosphatase (PAP). DAG kinase (DGK) phosphorylates DAG back to PA. PI synthesis also requires PA, whereas PS synthesis is mediated by PSS1 and PSS2 at the MAM fraction. Dashed arrows represent biosynthetic steps that take place at the mitochondria. Cho, choline; Etn, ethanolamine; G3P, glycerol 3-phosphate.

Possible Homo sapiens genes, matched automatically to the figure's text: ACY1, PC, PAH, PEMT, PSD, ECT
